MNXR171067: reaction in the MetaNetX namespace

Reaction: N(6)-(ADP-D-ribosyl)-L-lysyl-[protein] + nicotinamide = L-lysyl-[protein] + NAD(+)
Not balanced or not checked.
Compounds:
- N(6)-(ADP-D-ribosyl)-L-lysyl-[protein] (MNXM1091030; rheaG:15088)
- nicotinamide (MNXM216; chebi:17154), C6H6N2O, charge 0, SMILES NC(=O)C1=CC=CN=C1
- L-lysyl-[protein] (MNXM1091310; rheaG:9752)
- NAD(+) (MNXM8; chebi:57540), C21H26N7O14P2, charge -1, SMILES NC(=O)C1=CC=C[N+]([C@@H]2O[C@H](COP(=O)([O-])OP(=O)([O-])OC[C@H]3O[C@@H](N4C=NC5=C4N=CN=C5N)[C@H](O)[C@@H]3O)[C@@H](O)[C@H]2O)=C1

The same reaction in each source database:
- Rhea 58220: L-lysyl-[protein] + NAD(+) = N(6)-(ADP-D-ribosyl)-L-lysyl-[protein] + nicotinamide + H(+)
